EC 4.2.1.22: cystathionine beta-synthase (BRENDA) (part 4 of 6)
Reaction: L-serine + L-homocysteine = L-cystathionine + H2O

Belew, M.S.; Quazi, F.I.; Willmore, W.G.; Aitken, S.M. Kinetic characterization of recombinant human cystathionine beta-synthase purified from E. coli (2009), Protein Expr. Purif., 64, 139-145.
Organisms: Homo sapiens
Substrates and products: L-serine + L-homocysteine -> L-cystathionine + H2O
Cofactors: heme; pyridoxal 5'-phosphate
Inhibitors (-): L-homocysteine (substrate inhibition)
Ki: 2.1 mM for L-homocysteine (recombinant 6-His-tagged enzyme, in 50 mM Tris (pH 8.6), at 25°C)
KM: 0.13 mM for L-cystathionine (recombinant 6-His-tagged enzyme, in 50 mM Tris (pH 8.6), at 25°C); 0.43 mM for L-homocysteine (recombinant 6-His-tagged enzyme, in 50 mM Tris (pH 8.6), at 25°C); 5 mM for L-serine (recombinant 6-His-tagged enzyme, in 50 mM Tris (pH 8.6), at 25°C)
kcat: 0.024 s-1 for L-homocysteine (recombinant 6-His-tagged enzyme, in 50 mM Tris (pH 8.6), at 25°C); 1.67 s-1 for L-serine (recombinant 6-His-tagged enzyme, in 50 mM Tris (pH 8.6), at 25°C)
Specific activity: 0.045 µmol/min/mg (recombinant 6-His-tagged enzyme from crude extract, in 50 mM Tris (pH 8.6), at 25°C); 3.17 µmol/min/mg (recombinant 6-His-tagged enzyme after purification, in 50 mM Tris (pH 8.6), at 25°C)
Molecular weight: 63000 Da (His-tagged enzyme, SDS-PAGE)
pH optimum: 8.6 (around pH 8.6)
pH range: 6.5-10
Cloning: expressed in Escherichia coli strain DH10B
Purification: Ni-NTA column chromatography
Names used: CBS

Cao, Q.; Zhang, L.; Yang, G.; Xu, C.; Wang, R. Butyrate-stimulated H2S production in colon cancer cells (2010), Antioxid. Redox Signal., 12, 1101-1109.
Organisms: Homo sapiens
Cofactors: pyridoxal 5'-phosphate
Inhibitors (-): Amino-oxyacetate (complete inhibition at 0.05 mM); hydroxylamine (complete inhibition at 1 mM)
Function: physiological function (CBS activity may contribute to butyrate-stimulated H2S production in WiDr cells)
Expression: up-regulated (butyrate significantly increases CBS protein expression, butyrate-stimulated CBS expression is not changed by trichostatin A)
Source tissue: colon; WiDr cell
Names used: CBS

Celano, L.; Gil, M.; Carballal, S.; Duran, R.; Denicola, A.; Banerjee, R.; Alvarez, B. Inactivation of cystathionine beta-synthase with peroxynitrite (2009), Arch. Biochem. Biophys., 491, 96-105.
Organisms: Homo sapiens
Protein: CBS (P35520)
Cofactors: heme; pyridoxal 5'-phosphate
Metals and ions: Fe3+
Inhibitors (-): peroxynitrite (exposure to peroxynitrite does not modify bound pyridoxal 5'-phosphate but leads to nitration of Trp208, Trp43 and Tyr223 and alterations in the heme environment including loss of thiolate coordination, conversion to high-spin and bleaching, with no detectable formation of oxoferryl compounds nor promotion of one-electron processes)
IC50: 0.15 mM for peroxynitrite
Specific activity: 9.8 µmol/min/mg
Variants: DELTAC143 (a truncated human CBS lacking 143 amino acids at the C-terminus is used to study the inactivation of cystathionine beta-synthase by peroxynitrite)
Subunits: dimer (2 * 45000 Da, truncated human CBS lacking 143 amino acids at the C-terminus)
Molecular weight: 45000 Da (the protein is an active and stable dimer of 45 kDa subunits)
pH optimum: 8.3 (assay at)
Temperature optimum: 37 °C (assay at)
Cloning: truncated human CBS lacking 143 amino acids at the C-terminus is expressed as a fusion protein with glutathione S-transferase in the Escherichia coli
Purification: truncated human CBS lacking 143 amino acids at the C-terminus is purified as a fusion protein with glutathione S-transferase using the Escherichia coli expression vector pGEXCBSN. The protein is purified through affinity chromatography with glutathione sepharose and anion exchange chromatography. The glutathione Stransferase tag was cleaved by limited proteolysis using thrombin
Names used: CBS; cystathionine beta-synthase

Lodha, P.H.; Shadnia, H.; Woodhouse, C.M.; Wright, J.S.; Aitken, S.M. Investigation of residues Lys112, Glu136, His138, Gly247, Tyr248, and Asp249 in the active site of yeast cystathionine beta-synthase (2009), Biochem. Cell Biol., 87, 531-540.
Organisms: Saccharomyces cerevisiae
Substrates and products: L-serine + L-homocysteine -> L-cystathionine + H2O
Cofactors: pyridoxal 5'-phosphate
Variants: D249A (a series of 8 site-directed mutants is constructed, and their order of impact on the ability of ytCBS to catalyze the beta-replacement reaction is G247S asymptotically equal to K112Q bigger than K112L asymptotically equal to K112R bigger than Y248F bigger D249A asymptotically equal to H138F bigger than E136A); E136A (a series of 8 site-directed mutants is constructed, and their order of impact on the ability of ytCBS to catalyze the beta-replacement reaction is G247S asymptotically equal to K112Q bigger than K112L asymptotically equal to K112R bigger than Y248F bigger D249A asymptotically equal to H138F bigger than E136A); G247A (undetectable beta-replacement activity); H138F (a series of 8 site-directed mutants is constructed, and their order of impact on the ability of ytCBS to catalyze the beta-replacement reaction is G247S asymptotically equal to K112Q bigger than K112L asymptotically equal to K112R bigger than Y248F bigger D249A asymptotically equal to H138F bigger than E136A. Km (L-homocysteine) increased by 8fold); K112L (a series of 8 site-directed mutants is constructed, and their order of impact on the ability of ytCBS to catalyze the beta-replacement reaction is G247S asymptotically equal to K112Q bigger than K112L asymptotically equal to K112R bigger than Y248F bigger D249A asymptotically equal to H138F bigger than E136A. Km (L-Ser) increased by 50fold, Km (L-homocysteine) increased by 2fold); K112Q (a series of 8 site-directed mutants is constructed, and their order of impact on the ability of ytCBS to catalyze the beta-replacement reaction is G247S asymptotically equal to K112Q bigger than K112L asymptotically equal to K112R bigger than Y248F bigger D249A asymptotically equal to H138F bigger than E136A); K112R (a series of 8 site-directed mutants is constructed, and their order of impact on the ability of ytCBS to catalyze the beta-replacement reaction is G247S asymptotically equal to K112Q bigger than K112L asymptotically equal to K112R bigger than Y248F bigger D249A asymptotically equal to H138F bigger than E136A. Km (L-Ser) increased by 90fold, Km (L-homocysteine) increased by 4fold); Y248F (a series of 8 site-directed mutants is constructed, and their order of impact on the ability of ytCBS to catalyze the beta-replacement reaction is G247S asymptotically equal to K112Q bigger than K112L asymptotically equal to K112R bigger than Y248F bigger D249A asymptotically equal to H138F bigger than E136A. Km (L-homocysteine) increased by 18fold)
Cloning: a truncated form of CBS comprising the catalytic core is used for mutational analysis
Names used: cystathionine beta-synthase; ytCBS (a truncated form of CBS comprising the catalytic core is used for mutational analysis)

Quazi, F.; Aitken, S.M. Characterization of the S289A,D mutants of yeast cystathionine beta-synthase (2009), Biochim. Biophys. Acta, 1794, 892-897.
Organisms: Saccharomyces cerevisiae
Substrates and products: L-cysteine + L-homocysteine <=> L-cystathionine + H2S; L-serine + L-homocysteine <=> ?
Cofactors: pyridoxal 5'-phosphate
KM: 0.14 mM for L-cystathionine (reverse reaction (L-cystathionine hydrolysis), wild-type); 0.16 mM for L-homocysteine (mutant S289A); 0.21 mM for L-homocysteine (wild-type); 0.7 mM for L-serine (wild-type); 0.9 mM for L-cystathionine (reverse reaction (L-cystathionine hydrolysis), mutant S289A); 27.1 mM for L-serine (mutant S289A)
kcat: 0.0045 s-1 for L-cystathionine (reverse reaction (L-cystathionine hydrolysis), mutant S289A); 0.85 s-1 for L-serine (cosubstrate: L-homocysteine, mutant S289A); 0.85 s-1 for L-homocysteine (cosubstrate: L-serine, mutant S289A); 1.03 s-1 for L-cystathionine (reverse reaction (L-cystathionine hydrolysis), wild-type); 17 s-1 for L-serine (cosubstrate: L-homocysteine, wild-type); 17 s-1 for L-homocysteine (cosubstrate: L-serine, wild-type)
kcat/KM: 0.005 mM-1 s-1 for L-cystathionine (reverse reaction (L-cystathionine hydrolysis), mutant S289A); 0.031 mM-1 s-1 for L-serine (mutant S289A); 6.3 mM-1 s-1 for L-homocysteine (mutant S289A); 7.5 mM-1 s-1 for L-cystathionine (reverse reaction (L-cystathionine hydrolysis), wild-type); 25 mM-1 s-1 for L-serine (wild-type); 80 mM-1 s-1 for L-homocysteine (wild-type)
Variants: S289A (kcat/Km (L-serine) is reduced by 800fold compared to wild-type. Km (L-homocysteine) equal to wild-type, Km (L-serine) increased compared to wild-type. The reverse-reaction (L-cystathionine hydrolysis) shows a 1400fold reduction of kcat/Km (L-cystathionine) for mutant S289A which is dominated by a 230fold decrease in kcat. Residue S289 is essential in maintaining the properties and orientation of the pyridine ring of the pyridoxal 5'-phosphate cofactor. The reduction in activity of mutant S289A suggests that yeast CBS catalyzes the alpha, beta-elimination of L-Ser via an E1cB mechanism); S289D (mutant shows no beta-replacement activity. Fluorescence energy transfer between tryptophan residue(s) of the enzyme and the pyridoxal 5'-phosphate cofactor, observed in the wild-type enzyme and diminished in the S289A mutant, is absent in S289D)
Subunits: dimer
pH optimum: 8.6 (assay at)
Temperature optimum: 37 °C (assay at)
Cloning: CBS gene encoding the truncated yCBS (residues 1-353), lacking the regulatory domain, is expressed with a C-terminal, 6-His affinity tag in Escherichia coli
Purification: using Ni-NTA chromatography
Names used: CBS; cystathionine beta-synthase

Ganapathy, P.S.; Moister, B.; Roon, P.; Mysona, B.A.; Duplantier, J.; Dun, Y.; Moister, T.K.; Farley, M.J.; Prasad, P.D.; Liu, K.; Smith, S.B. Endogenous elevation of homocysteine induces retinal neuron death in the cystathionine-beta-synthase mutant mouse (2009), Invest. Ophthalmol. Vis. Sci., 50, 4460-4470.
Organisms: Mus musculus
Function: malfunction (the effects of endogenous elevation of homocysteine on the retina using the cystathionine beta-synthase mutant mouse is determined. Increased retinal homocysteine alters inner and outer retinal layers in cbs homozygous mice and older cbs heterozygous mice, and it primarily affects the cells of the ganglion cell layer in younger heterozygous mice. Elevated retinal homocysteine alters expression of genes involved in endoplasmic reticular stress, N-methyl-D-aspartate (NMDA) receptor activation, cell cycle, and apoptosis)
Subunits: dimer
Names used: CBS; cystathionine beta-synthase

Weeks, C.L.; Singh, S.; Madzelan, P.; Banerjee, R.; Spiro, T.G. Heme regulation of human cystathionine beta-synthase activity: insights from fluorescence and Raman spectroscopy (2009), J. Am. Chem. Soc., 131, 12809-12816.
Organisms: Homo sapiens
Cofactors: heme (CO binding displaces Cys52 from the heme); pyridoxal 5'-phosphate
Inhibitors (-): CO (CO binding is found to induce a tautomeric shift of the pyridoxal 5'-phosphate from the ketoenamine to the enolimine form. The ketoenamine is key to pyridoxal 5'-phosphate reactivity because its imine C-N bond is protonated, facilitating attack by the nucleophilic substrate, serine); NO
Variants: DELTAC (studies are carried out using a truncated protein lacking the C-terminal domain. kcat increases by a factor of 4 and the responsiveness to S-adenosyl-L-methionine is lost. The C-terminal domain is involved in the aggregation of the full-length protein, which exists as a mixture of tetramer and higher oligomers, while the 45 kDa truncated form lacking the C-terminal domain is a dimer); R266M (enzyme is inactivated, pyridoxal 5'-phosphate is displaced by breaking the salt bridge between Cys52 and Arg266)
Subunits: dimer
Molecular weight: 45000 Da (molecular weight of the truncated protein lacking the C-terminal domain)
Cloning: truncated protein lacking the C-terminal domain is expressed
Names used: CBS; cystathionine beta-synthase

Singh, L.; Kruger, W. Functional rescue of mutant human cystathionine ß-synthase by manipulation of Hsp26 and Hsp70 levels in Saccharomyces cerevisiae (2009), J. Biol. Chem., 284, 4238-4245.
Organisms: Homo sapiens
Variants: I278T (I278T mutant is expressed in Saccharomyces cerevisiae. By manipulation of the cellular chaperone environment the enzymatic function is resuced. Ethanol treatment induces Hsp70 and causes increased activity and steady-state levels of I278T. Exposure of I278T yeast to a 45°C heat shock for 3 h results in a 312% increase in steady-state CBS and a 511% increase in CBS activity. Hsp70 and Hsp26 bind specifically to I278T. Deletion of the SSA2 gene, which encodes a cytoplasmic isoform of Hsp70, eliminates the ability of ethanol to restore function, indicating that Hsp70 plays a positive role in proper I278T folding. In contrast, deletion of HSP26 results in increased I278T protein and activity, whereas overexpression of Hsp26 results in reduced I278T protein. The Hsp26-I278T complex is degraded via a ubiquitin/proteosome-dependent mechanism)
Cloning: a mutant form of the human cystathionine beta-synthase protein, I278T, is expressed in Saccharomyces cerevisiae
Names used: CBS; cystathionine beta-synthase

Majtan, T.; Liu, L.; Carpenter, J.F.; Kraus, J.P. Rescue of cystathionine beta-synthase (CBS) mutants with chemical chaperones: purification and characterization of eight CBS mutant enzymes (2010), J. Biol. Chem., 285, 15866-15873.
Organisms: Homo sapiens
Substrates and products: L-serine + L-homocysteine -> L-cystathionine + H2O
Activators (+): S-adenosyl-L-methionine (activity increases in the presence of)
Variants: A114V (the presence of a chemical chaperone (ethanol, dimethyl sulfoxide, or trimethylamine-N-oxide) in the medium during expression increases the mutant CBS activity in Escherichia coli crude extracts at least equal to wild-type, mutants show significant change in the level of active CBS tetramers in the presence of chaperones, mutant responds to a S-adenosyl-L-methionine stimulation or heating to 53°C with an increased activity); E176K (the presence of a chemical chaperone (ethanol, dimethyl sulfoxide, or trimethylamine-N-oxide) in the medium during expression increases the mutant CBS activity in Escherichia coli crude extracts at least equal to wild-type, mutants show significant change in the level of active CBS tetramers in the presence of chaperones, mutant does not respond to a S-adenosyl-L-methionine stimulation or heating to 53°C with an increased activity); I435T (the presence of a chemical chaperone (ethanol, dimethyl sulfoxide, or trimethylamine-N-oxide) in the medium during expression increases the mutant CBS activity in Escherichia coli crude extracts at least equal to wild-type, mutants show significant change in the level of active CBS tetramers in the presence of chaperones, mutant responds to a S-adenosyl-L-methionine stimulation or heating to 53°C with an increased activity); P422L (the presence of a chemical chaperone (ethanol, dimethyl sulfoxide, or trimethylamine-N-oxide) in the medium during expression increases the mutant CBS activity in Escherichia coli crude extracts at least equal to wild-type, mutants show significant change in the level of active CBS tetramers in the presence of chaperones, mutant responds to a S-adenosyl-L-methionine stimulation or heating to 53°C with an increased activity); P49L (the presence of a chemical chaperone (ethanol, dimethyl sulfoxide, or trimethylamine-N-oxide) in the medium during expression increases the mutant CBS activity in Escherichia coli crude extracts at least equal to wild-type, mutants show significant change in the level of active CBS tetramers in the presence of chaperones, mutant responds to a S-adenosyl-L-methionine stimulation or heating to 53°C with an increased activity); P78R (the presence of a chemical chaperone (ethanol, dimethyl sulfoxide, or trimethylamine-N-oxide) in the medium during expression increases the mutant CBS activity in Escherichia coli crude extracts at least equal to wild-type, mutants show significant change in the level of active CBS tetramers in the presence of chaperones, mutant responds to a S-adenosyl-L-methionine stimulation or heating to 53°C with an increased activity); R125Q (the presence of a chemical chaperone (ethanol, dimethyl sulfoxide, or trimethylamine-N-oxide) in the medium during expression increases the mutant CBS activity in Escherichia coli crude extracts at least equal to wild-type, mutants show significant change in the level of active CBS tetramers in the presence of chaperones, mutant does not respond to a S-adenosyl-L-methionine stimulation or heating to 53°C with an increased activity); S466L (the presence of a chemical chaperone (ethanol, dimethyl sulfoxide, or trimethylamine-N-oxide) in the medium during expression increases the mutant CBS activity in Escherichia coli crude extracts at least equal to wild-type, mutants show significant change in the level of active CBS tetramers in the presence of chaperones, mutant responds to a S-adenosyl-L-methionine stimulation or heating to 53°C with an increased activity)
Subunits: tetramer (native gel Western blot)
Cloning: eight CBS mutants are expressed in Escherichia coli in the presence of chemical chaperones such as ethanol, dimethyl sulfoxide, or trimethylamine-N-oxide
Names used: CBS; cystathionine beta-synthase

Xu, Y.Y.; Guan, D.Y.; Yang, M.; Wang, H.; Shen, Z.H. All-trans-retinoic acid intensifies endoplasmic reticulum stress in N-acetylglucosaminyltransferase V repressed human hepatocarcinoma cells by perturbing homocysteine metabolism (2010), J. Cell. Biochem., 109, 468-477.
Organisms: Homo sapiens
Function: metabolism (involved in homocystein metabolism)
Expression: down-regulated (decreased expression after exogenous addition alltrans-retinoic acid)
Source tissue: H-7721 cell; hepatocyte
Names used: CBS; cystathionine-beta-synthase

Singh, S.; Madzelan, P.; Stasser, J.; Weeks, C.L.; Becker, D.; Spiro, T.G.; Penner-Hahn, J.; Banerjee, R. Modulation of the heme electronic structure and cystathionine beta-synthase activity by second coordination sphere ligands: The role of heme ligand switching in redox regulation (2009), J. Inorg. Biochem., 103, 689-697.
Organisms: Homo sapiens
Substrates and products: L-cysteine + L-homocysteine <=> L-cystathionine + H2S
Cofactors: heme; pyridoxal 5'-phosphate; S-adenosyl-L-methionine
Inhibitors (-): CO; HgCl2
KM: 1.3 mM for L-homocysteine (mutant R266K); 1.6 mM for L-homocysteine (mutant R266K); 2 mM for L-cysteine (wild-type); 3.4 mM for L-homocysteine (mutant H67A); 4.4 mM for L-cysteine (mutant R266K); 5 mM for L-homocysteine (wild-type); 5.4 mM for L-cysteine (mutant H67A); 5.5 mM for L-cysteine (mutant R266K)
Specific activity: 0.68 µmol/min/mg (without pyridoxal 5'-phosphate, without S-adenosyl-L-methionine, mutant R266M); 1.91 µmol/min/mg (without pyridoxal 5'-phosphate, without S-adenosyl-L-methionine, mutant R266K); 2.31 µmol/min/mg (without pyridoxal 5'-phosphate, without S-adenosyl-L-methionine, mutant H67A); 3.6 µmol/min/mg (without pyridoxal 5'-phosphate, without S-adenosyl-L-methionine, wild-type); 3.9 µmol/min/mg (with pyridoxal 5'-phosphate, with S-adenosyl-L-methionine, mutant R266M); 5.2 µmol/min/mg (with pyridoxal 5'-phosphate, with S-adenosyl-L-methionine, mutant H67A); 5.2 µmol/min/mg (with pyridoxal 5'-phosphate, with S-adenosyl-L-methionine, wild-type); 5.71 µmol/min/mg (with pyridoxal 5'-phosphate, with S-adenosyl-L-methionine, mutant R266K)
Variants: H67A (mutant is comparable to wild-type, specific activity and Km values for L-Ser, L-homocysteine comparable to wild-type); R266G (patient mutation , mutant protein shows instability and extensive degradation during thrombin treatment. A GST-R266G fusion protein does not exhibit any detectable activity unlike the GST-tagged wild-type CBS); R266K (mutant is moderately pyridoxal 5'-phosphate responsive, Km value for serine is slightly elevated compared to wild-type CBS, Km value for homocysteine slightly lower compared to wild-type); R266M (R266M mutant shows a significantly lower basal activity, Km value for serine is slightly elevated compared to wild-type CBS, Km value for homocysteine slightly lower compared to wild-type, R266M mutant shows dramatic differences in the ferrous state. The electrostatic interaction between C52 and R266 is critical for stabilizing the ferrous heme and its disruption leads to the facile formation of a 424 nm (C-424) absorbing ferrous species, which is inactive, compared to the active 449 nm ferrous species for wild-type CBS. Resonance Raman studies on the R266M mutant reveal that the kinetics of C52 rebinding after Fe-CO photolysis are comparable to that of wild-type CBS)
Subunits: dimer
pH optimum: 8.6 (assay at)
Temperature optimum: 37 °C (assay at)
Cloning: expressed as a GST-fusion protein in Escherichia coli
Purification: using a glutathione sepharose column
Names used: CBS; cystathionine beta-synthase

Karunakaran, V.; Benabbas, A.; Sun, Y.; Zhang, Z.; Singh, S.; Banerjee, R.; Champion, P.M. Investigations of low-frequency vibrational dynamics and ligand binding kinetics of cystathionine beta-synthase (2010), J. Phys. Chem. B, 114, 3294-3306.
Organisms: Homo sapiens
Cofactors: heme (vibrational coherence spectroscopy is used to probe the low-frequency vibrational motions of the heme and how they depend on structural distortions that are induced by the CBS protein environment); pyridoxal 5'-phosphate
Variants: DELAT143 (truncated human CBS lacking 143 amino acids at the C-terminus is purified from a recombinant expression system and is used for vibrational coherence spectroscopy)
Subunits: dimer
Names used: CBS; cystathionine beta-synthase

Chao, W.H.; Reynolds, R.D. Taurine-deficient diet up-regulated cystathionine beta-synthase monoallele in hemizygous cystathionine beta-synthase knockout mice (2009), Nutr. Res., 29, 794-801.
Organisms: Mus musculus
Function: malfunction (hemizygous (+/-) CBS knockout mice are analysed: Significantly higher plasma total homocysteine concentrations occurr in the CBS (+/-) mice than in wild-type cohorts. Female mice of both genotypes have significantly higher plasma total homocysteine concentrations and lower relative CBS mRNA levels than did male mice. During vitamin B6 deficiency, plasma total homocysteine concentrations are significantly elevated. CBS (+/-) mice have a lower plasma cholesterol concentration, and during a taurine- and cysteine-deficient diet, CBS mRNA levels in CBS (+/-) mice are reduced only 13%)
Expression: up-regulated (in hemizygous (+/-) CBS knockout mice the remaining CBS monoallele is up-regulated in mice when fed a taurine-deficient diet to produce additional CBS mRNA)
Source tissue: blood plasma
Names used: CBS; cystathionine beta-synthase

Kim, J.; Hong, S.J.; Park, J.H.; Park, S.Y.; Kim, S.W.; Cho, E.Y.; Do, I.G.; Joh, J.W.; Kim, D.S. Expression of cystathionine beta-synthase is downregulated in hepatocellular carcinoma and associated with poor prognosis (2009), Oncol. Rep., 21, 1449-1454.
Organisms: Homo sapiens
Cofactors: pyridoxal 5'-phosphate
Expression: down-regulated (expression level of CBS in 120 hepatocellular carcinoma specimens evaluated by RT-PCR is markedly lower than in surrounding non-cancerous liver. Reduced CBS expression is significantly correlated with high tumor stage. A survival analysis shows that a significantly shorter overall survival time is observed in patients with reduced CBS expression)
Source tissue: hepatoma cell
Names used: CBS; cystathionine beta-synthase

Ozaki, S.; Sakaguchi, C.; Nakahara, A.; Yoshiya, M. Mutagenesis studies of human cystathionine beta-synthase: residues important for heme binding and substrate interactions (2010), Protein Pept. Lett., 17, 351-355.
Organisms: Homo sapiens
Cofactors: pyridoxal 5'-phosphate
Variants: Q222X (mutagenesis studies reveal that Gln-222 is involved in interactions with substrates); R266X (mutagenesis studies reveal that Arg-266 is important to sense structural changes in heme-binding site); T223X (mutagenesis studies reveal that Tyr-223 is involved in interactions with substrates)
Names used: CBS; cystathionine beta-synthase

Majtan, T.; Freeman, K.M.; Smith, A.T.; Burstyn, J.N.; Kraus, J.P. Purification and characterization of cystathionine beta-synthase bearing a cobalt protoporphyrin (2011), Arch. Biochem. Biophys., 508, 25-30.
Organisms: Homo sapiens
Substrates and products: the enzyme performs L-cysteine sythesis from L-serine
Cofactors: heme; pyridoxal 5'-phosphate (i.e. PLP, serves in the catalytic chemistry of CBS via a well-established mechanism)
Metals and ions: Co2+ (97.1% Fe2+ and 2.9% Co2+ in wild-type FeCBS enzyme, 8% Fe2+ and 92% Co2+ in the CoCBS enzyme variant); Fe2+ (heme enzyme, 97.1% Fe2+ and 2.9% Co2+ in wild-type FeCBS enzyme, 8% Fe2+ and 92% Co2+ in the CoCBS enzyme variant); construction of a cobalt CBS, CoCBS, by metalloporphyrin replacement, which results in a high yield of fully active, high purity enzyme, in which heme is substituted by Co-protoporphyrin IX, CoPPIX. the enzyme contains 92% cobalt and 8% iron. CoCBS is indistinguishable from wild-type FeCBS in its activity, tetrameric oligomerization, PLP saturation and responsiveness to the allosteric activator, S-adenosyl-L-methionine
Activators (+): S-adenosyl-L-methionine (allosteric activator)
Specific activity: cystathionine synthesis activity of FeCBS and CoCBS; 105.2 µmol/min/mg (purified recombinant CoCBS, pH 8.6, 37°C)
Function: metabolism (cystathionine beta-synthase is a pivotal enzyme in the metabolism of homocysteine, and is a pyridoxal 5'-phosphate-dependent enzyme that also contains heme as a second cofactor)
Variants: construction of a cobalt CBS, CoCBS, by metalloporphyrin replacement, which results in a high yield of fully active, high purity enzyme, in which heme is substituted by Co-protoporphyrin IX, CoPPIX. The enzyme contains 92% cobalt and 8% iron. CoCBS is indistinguishable from wild-type FeCBS in its activity, tetrameric oligomerization, PLP saturation and responsiveness to the allosteric activator, S-adenosyl-L-methionine
Subunits: homotetramer (4 * 63000); each subunit has a modular structure consisting of three domains: an N-terminal heme binding domain, a highly conserved pyridoxal 5'-phosphate-binding catalytic core, and a S-adenosyl-L-methionine-binding C-terminal regulatory domain
Molecular weight: 63000 Da (4 * 63000)
pH optimum: 8.6 (assay at)
Temperature optimum: 37 °C (assay at)
Cloning: expression of wild-type and Co-subsituted CBS as GST-tagged enzymes in Escherichia coli strain Rosetta 2 (DE3)
Purification: recombinant GST-tagged wild-type and Co-subsituted CBS from Escherichia coli strain Rosetta 2 (DE3) by glutathione affinity and anion exchange chromatography
Names used: CBS

Ishikawa, K.; Mino, K.; Nakamura, T. New function and application of the cysteine synthase from archaea (2010), Biochem. Eng. J., 48, 315-322.
Organisms: Aeropyrum pernix, Homo sapiens, Saccharomyces cerevisiae
Protein: APE_1223.1 (Q9YCN5) (cystathionine beta-synthase) [Aeropyrum pernix]; CBS (P35520) [Homo sapiens]; CYS4 (P32582) [Saccharomyces cerevisiae]
Natural substrates and products: L-serine + L-homocysteine -> L-cystathionine + H2O [Aeropyrum pernix, Saccharomyces cerevisiae, Homo sapiens]
Substrates and products: O-acetylserine sulfhydrylase isozyme A, OASSAp, EC 2.5.1.65, exhibits both O-acetylserine sulfhydrylase and cystathionine beta-synthase activities [Aeropyrum pernix]
Cofactors: heme [Saccharomyces cerevisiae, Homo sapiens]; pyridoxal 5'-phosphate [Aeropyrum pernix, Saccharomyces cerevisiae, Homo sapiens]
Activators (+): S-adenosyl-L-methionine [Saccharomyces cerevisiae, Homo sapiens]
Function: metabolism (CBS is involved in the cysteine pathway of bacteria and plants, overview) [Saccharomyces cerevisiae, Homo sapiens]; metabolism (cystathionine beta-synthase is involved in the cysteine pathway of bacteria and plants, overview) [Aeropyrum pernix]
Subunits: multimer [Saccharomyces cerevisiae, Homo sapiens]
Names used: CBS [Aeropyrum pernix, Saccharomyces cerevisiae, Homo sapiens]

Hnizda, A.; Spiwok, V.; Jurga, V.; Kozich, V.; Kodicek, M.; Kraus, J.P. Cross-talk between the catalytic core and the regulatory domain in cystathionine beta-synthase: study by differential covalent labeling and computational modeling (2010), Biochemistry, 49, 10526-10534.
Organisms: Homo sapiens
Natural substrates and products: L-serine + L-homocysteine -> L-cystathionine + H2O
Cofactors: pyridoxal 5'-phosphate
Activators (+): S-adenosyl-L-methionine (allosteric activator. Binding of AdoMet to wild-type CBS moderately increases the protein stability toward urea, while it does not influence the unfolding cooperativity)
Function: malfunction (CBS deficiency due to missense mutations in the CBS gene is the most common cause of inherited homocystinuria, a treatable multisystemic disease affecting to various extent vasculature, connective tissues, and central nervous system); metabolism (cystathionine beta-synthase is a pyridoxal 5'-phosphate-dependent enzyme, which catalyzes the first step of the transsulfuration pathway, namely, the condensation of serine with homocysteine to cystathionine); CBS is a modular enzyme, cross-talk between the catalytic core and the regulatory domain in cystathionine beta-synthase: study by differential covalent labeling and computational modeling, overview; physiological function (regulation mechanisms, overview)
Variants: generation of a truncated 45 kDa CBS, 45CBS, enzyme lacking the C-terminal regulatory domain, amino acids 1-413. The wild-type CBS exhibits lower resistance to urea-induced denaturation and lower degree of unfolding cooperativity compared to 45CBS. Proteolytic kinetics by thermolysin under native conditions reveals slower cleavage of wild-type CBS compared to the mutant 45CBS
Subunits: homotetramer (4 * 61000); CBS protein comprises three regions: the N-terminal heme-binding domain, residues 1-69, a highly conserved catalytic core, residues 70-413, and the C-terminal regulatory domain, resdiues 414-551, and an autoinhibitory module with binding site for the allosteric activator, S-adenosyl-L-methionine. Computational modeling of CBS structure, the enzyme has a regulatory dimer-dimer interface, homology modeling and protein-protein docking, overview. Model of wild-type CBS dimer by docking of a single C-terminal regulatory domain to mutant 45CBS dimer, PDB ID 1JBQ, and surface mapping of wild-type CBS and mutant 45CBS with diverse differentially reactive amino acid residues involved in conformational changes and thermal activation, overview
Molecular weight: 61000 Da (4 * 61000)
Temperature optimum: wild-type CBS is therminally activated at 55°C
Cloning: expression of mutant 45CBS and wild-type CBS in Escherichia coli
Purification: recombinant mutant 45CBS and wild-type CBS from Escherichia coli to homogeneity
Names used: CBS

Singh, S.; Ballou, D.; Banerjee, R. Pre-steady-state kinetic analysis of enzyme-monitored turnover during cystathionine beta-synthase-catalyzed H2S generation (2011), Biochemistry, 50, 419-425.
Organisms: Saccharomyces cerevisiae
Natural substrates and products: L-serine + L-homocysteine -> L-cystathionine + H2O
Substrates and products: cystathionine beta-synthase also catalyze H2S production. The most efficient route for H2S generation by cystathionine beta-synthase is the beta-replacement of the cysteine thiol with homocysteine. In this reaction, cystathionine beta-synthase first reacts with cysteine to release H2S and forms an aminoacrylate intermediate. Homocysteine binds to the E 3 aminoacrylate intermediate with a bimolecular rate constant of 142 mM/s and rapidly condenses to form the enzyme-bound external aldimine of cystathionine. The reactions could be partially rate limited by release of the products, cystathionine and H2S
Cofactors: yeast cystathionine beta-synthase does not have a heme cofactor; pyridoxal 5'-phosphate
KM: pre-steady-state kinetic analysis of enzyme-monitored turnover during cystathionine beta-synthase-catalyzed H2S generation, overview
kcat: the kcat for the generation of H2S by cystathionine beta-synthase of 55/s at 37°C, via the condensation of cysteine and homocysteine is 18fold faster than that for the beta-elimination and rehydration to form serine of 3/s-
Function: evolution (cystathionine beta-synthase belongs to the fold II family of pyridoxal 5'-phosphate enzymes); metabolism (cystathionine beta-synthase catalyzes the first step in the transsulfuration pathway in mammals, i.e. the condensation of serine and homocysteine to produce cystathionine and water)
Subunits: x * 55000, SDS-PAGE
Molecular weight: 55000 Da (x * 55000, SDS-PAGE)
pH optimum: 7.4 (cystathionine beta-synthase assay at)
Temperature optimum: 37 °C (cystathionine beta-synthase assay at)
Cloning: expression of cystathionine beta-synthase in Escherichia coli strain BL21(DE3)
Purification: recombinant cystathionine beta-synthase from Escherichia coli strain BL21(DE3) by anion exchange and hydroxyapatite chromatography
Names used: yCBS